L-lyxonate degradation (MetaCyc pathway)

4 reactions in ModelSEED biochemistry, ordered through shared intermediates.

1. H2O + NADP + 2,5-Dioxopentanoate => NADPH + 2-Oxoglutarate + 2 H+
  2,5-dioxopentanoate:NADP+ 5-oxidoreductase, rxn00196; EC 1.2.1.26, 1.2.1.3; dG'0 -9.2 +/- 0.6 kcal/mol (eQuilibrator)
2. H2O + 2,5-Dioxopentanoate + NAD-P-OR-NOP <=> 2-Oxoglutarate + 2 H+ + NADH-P-OR-NOP
  RXN-8775.c, rxn25138; EC 1.2.1.26
3. H2O + NAD + 2,5-Dioxopentanoate => NADH + 2-Oxoglutarate + 2 H+
  RXN-8775.c.metaexp.NAD_NADH, rxn37372; EC 1.2.1.26; dG'0 -9.2 +/- 0.6 kcal/mol (eQuilibrator)
4. D-Xylonate => H2O + 2-dehydro-3-deoxy-L-arabinonate
  unnamed reaction, rxn42632; dG'0 -8.6 +/- 0.3 kcal/mol (eQuilibrator)

Classes: Sugar Acid Degradation; Sugar Derivative Degradation; Carboxylate Degradation; Secondary Metabolite Degradation; Degradation/Utilization/Assimilation